Caption: Diagnostic pathway
Paper: Diagnostic Pathways and Genotyping of Cases of Echinococcus granulosus from Polish Patients. Albert Gandurski, et al. Pathogens. 2026 May;15(5). PMC13209829, F3
Pathway figure: Diagnostic Pathways and Genotyping of Cases of Echinococcus granulosus from Polish Patients
